A compound

Properties
* Formula: C11H15NO
* Exact mass: 177.1154
* Mol weight: 177.24

Classification
* Narcotics and psychotropics in Japan [br08308.html] > Psychotropics by Cabinet order Article 3 (78 substances)

Name of this compound: Phenmetrazine
KEGG compound C07432

Cross-references
* CAS: 134-49-6
* PubChem: 9636
* NIKKAJI: J5.596D
